# small nucleolar RNA SNOR100
KEGG ortholog K28505
Symbol: SNOR100

Functional classification
* KEGG Orthology (KO) > Brite Hierarchies > Protein families: genetic information processing > Ribosome biogenesis
* KEGG Orthology (KO) > Brite Hierarchies > RNA family > Non-coding RNAs
* Ribosome biogenesis > Related small nucleolar RNAs > Box H/ACA snoRNAs > SnoRNAs act as guides for pseudouridynation
* Non-coding RNAs > Small nucleolar RNA

Genes in model organisms
* Arabidopsis thaliana (thale cress): AT5G01495, AT5G01505, AT5G01515

References
* Streit D et al. The Existence and Localization of Nuclear snoRNAs in Arabidopsis thaliana Revisited. Plants (Basel) 9:plants9081016 (2020) PMID:32806552
* Chen HM and Wu SH. Mining small RNA sequencing data: a new approach to identify small nucleolar RNAs in Arabidopsis. Nucleic Acids Res 37:e69 (2009) PMID:19357091
